MNXR169385: F-actin monooxygenase

Reaction: L-methionyl(47)-[F-actin] + O2 + NADPH = L-methionyl(47)-(R)-S-oxide-[F-actin] + NADP(+) + H2O
Not balanced or not checked.
Compounds:
- L-methionyl(47)-[F-actin] (MNXM1090474; rheaG:12464)
- O2 (MNXM735438; chebi:15379), O2, charge 0, SMILES O=O
- NADPH (MNXM738702; chebi:57783), C21H26N7O17P3, charge -4, SMILES NC(=O)C1=CN([C@@H]2O[C@H](COP(=O)([O-])OP(=O)([O-])OC[C@H]3O[C@@H](N4C=NC5=C4N=CN=C5N)[C@H](OP(=O)([O-])[O-])[C@@H]3O)[C@@H](O)[C@H]2O)C=CC1
- L-methionyl(47)-(R)-S-oxide-[F-actin] (MNXM1090609; rheaG:12957)
- NADP(+) (MNXM5; chebi:58349), C21H25N7O17P3, charge -3, SMILES NC(=O)C1=CC=C[N+]([C@@H]2O[C@H](COP(=O)([O-])OP(=O)([O-])OC[C@H]3O[C@@H](N4C=NC5=C4N=CN=C5N)[C@H](OP(=O)([O-])[O-])[C@@H]3O)[C@@H](O)[C@H]2O)=C1
- H2O (WATER; mnx:WATER), H2O, charge 0, SMILES [H]O[H]
EC numbers: 1.14.13.225 (F-actin monooxygenase)

The same reaction in each source database:
- Rhea 49676: L-methionyl(47)-[F-actin] + NADPH + O2 + H(+) = L-methionyl(47)-(R)-S-oxide-[F-actin] + NADP(+) + H2O
